# NCR3LG1
Organism: Homo sapiens
Protein name: Natural cytotoxicity triggering receptor 3 ligand 1

Receptors in cell-cell communication lists:
NCR3 (Natural cytotoxicity triggering receptor 3): listed by CellPhoneDB (via LIANA), CellPhoneDB v5, CellTalkDB, Cellinker (via LIANA), ConnectomeDB2025, ICELLNET (via LIANA), ICELLNET v2, LIANA consensus, NicheNet v2, OmniPath ligrecextra, connectomeDB2020, iTALK; ligand-receptor; Checkpoint: B7; plasma membrane ligand; stimulation; checkpoint; PMID 23954143, 30512185, 19528259, 22807449, 32708305, 32822567, 21422170, 21444796, 24275655, 27754869
TMIGD2 (Transmembrane and immunoglobulin domain-containing protein 2): listed by OmniPath ligrecextra, iTALK; checkpoint